MNXR177290: RXN-8716.c

Reaction: beta-D-glucose (MNXM1364060) + 1,2,6-tris-O-galloyl-beta-D-glucose (MNXM723194) = 1,6-bis-O-galloyl-beta-D-glucose (MNXM3418) + 1-O-galloyl-beta-D-glucose (MNXM726679)
Mass and charge balanced.
Compounds:
- beta-D-glucose (MNXM1364060; chebi:15903), C6H12O6, charge 0, SMILES OC[C@H]1O[C@@H](O)[C@H](O)[C@@H](O)[C@@H]1O
- 1,2,6-tris-O-galloyl-beta-D-glucose (MNXM723194; chebi:27395), C27H24O18, charge 0, SMILES O=C(OC[C@H]1O[C@@H](OC(=O)C2=CC(O)=C(O)C(O)=C2)[C@H](OC(=O)C2=CC(O)=C(O)C(O)=C2)[C@@H](O)[C@@H]1O)C1=CC(O)=C(O)C(O)=C1
- 1,6-bis-O-galloyl-beta-D-glucose (MNXM3418; chebi:15723), C20H20O14, charge 0, SMILES O=C(OC[C@H]1O[C@@H](OC(=O)C2=CC(O)=C(O)C(O)=C2)[C@H](O)[C@@H](O)[C@@H]1O)C1=CC(O)=C(O)C(O)=C1
- 1-O-galloyl-beta-D-glucose (MNXM726679; chebi:15834), C13H16O10, charge 0, SMILES O=C(O[C@@H]1O[C@H](CO)[C@@H](O)[C@H](O)[C@H]1O)C1=CC(O)=C(O)C(O)=C1
EC numbers: 2.3.1.-

The same reaction in each source database:
- ModelSEED rxn25101 (RXN-8716.c): beta-Glucogallin + 1-O,6-O-Digalloyl-beta-D-glucose = beta-D-Glucose + 1-O,2-O,6-O-Trigalloyl-beta-D-glucose
